ELI_12480 regulon
Erythrobacter litoralis HTCC2594, RegPrecise 3

Biological process: Multidrug resistance; Multidrug efflux
Regulator family: GntR/Others
Regulator locus tag: ELI_12480
Regulog: ELI_12480 - Sphingomonadales
Regulator type: Transcription factor
Size: 7 genes in 4 operons
Method: comparative genomics reconstruction; positions are relative to the first gene's start codon

Regulated operons:
Operon rndA-rndB-COG2733
  Site: AGGTGACTTATATAGGTAATACAGCG at -55 (score 4.5)
  rndA (ELI_13485): RND family efflux transporter MFP subunit
  rndB (ELI_13490): RND multidrug efflux transporter transmembrane subunit
  COG2733 (ELI_13495): Predicted membrane protein
Operon ELI_12480
  Site: CGGTGTATTATGGCACTGAAGCACCC at -26 (score 4.4)
  ELI_12480: Transcriptional regulator, GntR family
Operon pbp
  Site: CGCTGTGTTATCCTGCTAATACAGCC at -28 (score 4.1)
  pbp (ELI_02675): penicillin-binding protein
Operon ELI_11155-ELI_11160
  Site: TCGTGTCTTAGACACCTAATACAGTT at -49 (score 4.4)
  ELI_11155: Uncharacterized protein involved in tellurite resistance
  ELI_11160: hypothetical protein
